Drug: Naxifylline (USAN/INN)
KEGG drug D05125

[Properties]
* Formula: C18H24N4O3
* Exact mass: 344.1848
* Mol weight: 344.41

[Efficacy]
* Antiedemic

[Targets]
* ADORA1

[Pathways of the targets]
* Neuroactive ligand-receptor interaction (hsa04080)

[Interactions]
* DDI search

[Class]
* Respiratory system agent
* DG01616  Xanthine derivative
* DG01614  Xanthine-type vasodilator

[Classification]
* Drug groups > Respiratory system agent > DG01616  Xanthine derivative > DG01614  Xanthine-type vasodilator
* Target-based classification of drugs > G Protein-coupled receptors > Rhodopsin family > Adenosine > ADORA1

[Comment]
* Treatment of edema associated with congestive heart failure

[Cross-references]
* CAS: 166374-49-8
* PubChem: 47206850
* LigandBox: D05125
